# LldR regulon

Organism: Shewanella halifaxensis HAW-EB4
Source: RegPrecise 3
Regulator type: Transcription factor
Regulation mode: activator (repressor)
Size: 3 genes in 1 operons
Method: comparative genomics reconstruction; positions are relative to the first gene's start codon

Regulated operons:
- lldE-lldF-lldG. Site: TAAATTAGCACTACTTTTTAC at -168 (score 5.8). Genes: lldE (Shal_3085): Predicted L-lactate dehydrogenase, Fe-S oxidoreductase subunit YkgE; lldF (Shal_3086): Predicted L-lactate dehydrogenase, Iron-sulfur cluster-binding subunit YkgF; lldG (Shal_3087): Predicted L-lactate dehydrogenase, hypothetical protein subunit SO1518.

Biological process: Lactate utilization
Effector: L-lactate
Regulator family: LysR
Regulator locus tag: Shal_1215
Regulog: LldR - Shewanellaceae
